Slc25a21 (MGI:MGI:2445059)
GO-CAM causal activity model. Organism: Mus musculus.

Other statements:
- Slc25a21 (located in mitochondrion) [high throughput direct assay: PMID 18614015]